# Hematopoietic
Organism: Homo sapiens
Source: UniProt tissue, tissue

Members (5):
- CD164, CR1L, LYN, RAC2, UNC5B